Palmitate Biosynthesis (MetaCyc pathway class)

ModelSEED biochemistry holds 46 reactions in this class.

Broader classes: Fatty Acid Biosynthesis; Fatty Acid and Lipid Biosynthesis

Pathways whose reactions all fall in this class (2):
- palmitate biosynthesis I (animals and fungi) (31 reactions)
- palmitate biosynthesis II (bacteria and plants) (31 reactions)